sacubitril and valsartan sodium hydrate drug combination
Rattus norvegicus, Comparative Toxicogenomics Database, MeSH C549068

Sacubitril and valsartan sodium hydrate drug combination results in decreased expression of protein:
- Ace, Nos1, Nos3, Tgfb1 (PMID 31023080)

Sacubitril and valsartan sodium hydrate drug combination results in increased expression of protein:
- Ace2, Agtr2, Mas1 (PMID 31023080)
- Nppa (PMID 19934029)

Sacubitril and valsartan sodium hydrate drug combination results in increased expression of mRNA:
- Ace2, Agtr2, Mas1 (PMID 31023080)

Sacubitril and valsartan sodium hydrate drug combination results in decreased expression of mRNA:
- Ace (PMID 31023080)

Interactions in context:
- sacubitril and valsartan sodium hydrate drug combination inhibits the reaction [Doxorubicin results in increased expression of ATF4 protein] (PMID 35152301)
- sacubitril and valsartan sodium hydrate drug combination inhibits the reaction [Doxorubicin results in increased expression of ATF6 protein] (PMID 35152301)
- sacubitril and valsartan sodium hydrate drug combination inhibits the reaction [Cyclophosphamide results in increased expression of BAX protein] (PMID 32197949)
- sacubitril and valsartan sodium hydrate drug combination inhibits the reaction [Doxorubicin results in increased expression of BAX protein alternative form] (PMID 35152301)
- sacubitril and valsartan sodium hydrate drug combination inhibits the reaction [Cyclophosphamide results in increased expression of BBC3 mRNA] (PMID 32197949)
- sacubitril and valsartan sodium hydrate drug combination inhibits the reaction [Cyclophosphamide results in decreased expression of BCL2 protein] (PMID 32197949)
- sacubitril and valsartan sodium hydrate drug combination inhibits the reaction [Cyclophosphamide results in increased expression of BCL2L11 mRNA] (PMID 32197949)
- sacubitril and valsartan sodium hydrate drug combination inhibits the reaction [Cyclophosphamide results in increased activity of CASP3 protein] (PMID 32197949)
- sacubitril and valsartan sodium hydrate drug combination inhibits the reaction [Doxorubicin results in increased expression of CASP3 protein alternative form] (PMID 35152301)
- sacubitril and valsartan sodium hydrate drug combination inhibits the reaction [Cyclophosphamide results in increased cleavage of CASP4 protein] (PMID 32197949)
- sacubitril and valsartan sodium hydrate drug combination inhibits the reaction [Cyclophosphamide results in increased expression of DDIT3 mRNA] (PMID 32197949)
- sacubitril and valsartan sodium hydrate drug combination inhibits the reaction [Cyclophosphamide results in increased expression of DDIT3 protein] (PMID 32197949)
- sacubitril and valsartan sodium hydrate drug combination inhibits the reaction [Doxorubicin results in increased expression of DDIT3 protein] (PMID 35152301)
- sacubitril and valsartan sodium hydrate drug combination inhibits the reaction [Cyclophosphamide results in increased phosphorylation of EIF2AK3 protein] (PMID 32197949)
- sacubitril and valsartan sodium hydrate drug combination inhibits the reaction [Doxorubicin results in increased expression of EIF2AK3 protein] (PMID 35152301)
- sacubitril and valsartan sodium hydrate drug combination inhibits the reaction [Doxorubicin results in increased expression of EIF2S1 protein] (PMID 35152301)
- sacubitril and valsartan sodium hydrate drug combination inhibits the reaction [Cyclophosphamide results in increased phosphorylation of ERN1 protein] (PMID 32197949)
- sacubitril and valsartan sodium hydrate drug combination inhibits the reaction [Doxorubicin results in increased expression of ERN1 protein] (PMID 35152301)
- sacubitril and valsartan sodium hydrate drug combination inhibits the reaction [Cyclophosphamide results in decreased secretion of FSHB protein] (PMID 32197949)
- sacubitril and valsartan sodium hydrate drug combination inhibits the reaction [Cyclophosphamide results in decreased expression of HMOX1 protein] (PMID 32197949)
- sacubitril and valsartan sodium hydrate drug combination inhibits the reaction [Doxorubicin results in increased expression of HSPA5 protein] (PMID 35152301)
- sacubitril and valsartan sodium hydrate drug combination inhibits the reaction [Cyclophosphamide results in decreased secretion of LHB protein] (PMID 32197949)
- sacubitril and valsartan sodium hydrate drug combination inhibits the reaction [Cyclophosphamide results in increased expression of NOS2 protein] (PMID 32197949)
- sacubitril and valsartan sodium hydrate drug combination inhibits the reaction [Doxorubicin results in increased expression of NPPB protein alternative form] (PMID 35152301)
- sacubitril and valsartan sodium hydrate drug combination inhibits the reaction [Cyclophosphamide results in decreased expression of NQO1 protein] (PMID 32197949)
- sacubitril and valsartan sodium hydrate drug combination inhibits the reaction [Cyclophosphamide results in increased phosphorylation of RELA protein] (PMID 32197949)
- sacubitril and valsartan sodium hydrate drug combination inhibits the reaction [Doxorubicin results in increased expression of TNNI3 protein] (PMID 35152301)
- sacubitril and valsartan sodium hydrate drug combination inhibits the reaction [Cyclophosphamide results in increased expression of TP53 mRNA] (PMID 32197949)
- sacubitril and valsartan sodium hydrate drug combination inhibits the reaction [Cyclophosphamide results in decreased expression of TUG1 mRNA] (PMID 32197949)

Effects on cell and tissue processes:
- sacubitril and valsartan sodium hydrate drug combination inhibits the reaction [Doxorubicin results in increased apoptotic process], in Heart (PMID 35152301)
- sacubitril and valsartan sodium hydrate drug combination inhibits the reaction [Doxorubicin results in increased apoptotic process], in Myocytes, Cardiac, Cell Line (PMID 35152301)
- sacubitril and valsartan sodium hydrate drug combination inhibits the reaction [Cyclophosphamide results in increased cytoplasmic sequestering of transcription factor], in Testis (PMID 32197949)
- sacubitril and valsartan sodium hydrate drug combination inhibits the reaction [[Cyclophosphamide results in increased cytoplasmic sequestering of transcription factor] which affects the localization of NFE2L2 protein], in Testis (PMID 32197949)
- sacubitril and valsartan sodium hydrate drug combination inhibits the reaction [Cyclophosphamide results in increased glutathione metabolic process], in Testis (PMID 32197949)
- sacubitril and valsartan sodium hydrate drug combination inhibits the reaction [[Cyclophosphamide results in increased glutathione metabolic process] which results in decreased abundance of Glutathione], in Testis (PMID 32197949)
- sacubitril and valsartan sodium hydrate drug combination inhibits the reaction [[Cyclophosphamide results in increased negative regulation of glycolytic process] which results in decreased lactate dehydrogenase activity], in Testis (PMID 32197949)
- sacubitril and valsartan sodium hydrate drug combination inhibits the reaction [Cyclophosphamide results in increased negative regulation of androgen biosynthetic process], in Testis (PMID 32197949)
- sacubitril and valsartan sodium hydrate drug combination inhibits the reaction [[Cyclophosphamide results in increased negative regulation of androgen biosynthetic process] which results in decreased steroid dehydrogenase activity, acting on the CH-OH group of donors, NAD or NADP as acceptor], in Testis (PMID 32197949)
- sacubitril and valsartan sodium hydrate drug combination inhibits the reaction [Cyclophosphamide results in increased negative regulation of flagellated sperm motility], in Spermatozoa (PMID 32197949)
- sacubitril and valsartan sodium hydrate drug combination inhibits the reaction [Cyclophosphamide results in increased negative regulation of glycolytic process], in Testis (PMID 32197949)
- sacubitril and valsartan sodium hydrate drug combination inhibits the reaction [Cyclophosphamide results in increased negative regulation of organ growth], in Testis (PMID 32197949)
- sacubitril and valsartan sodium hydrate drug combination inhibits the reaction [Cyclophosphamide results in increased negative regulation of testosterone secretion], in Serum (PMID 32197949)
- sacubitril and valsartan sodium hydrate drug combination inhibits the reaction [Cyclophosphamide results in increased positive regulation of cell death], in Spermatozoa (PMID 32197949)
- sacubitril and valsartan sodium hydrate drug combination inhibits the reaction [Cyclophosphamide results in increased positive regulation of cytosolic calcium ion concentration], in Testis (PMID 32197949)
- sacubitril and valsartan sodium hydrate drug combination inhibits the reaction [Cyclophosphamide results in increased positive regulation of reactive oxygen species biosynthetic process], in Testis (PMID 32197949)
- sacubitril and valsartan sodium hydrate drug combination inhibits the reaction [Cyclophosphamide results in increased protein oxidation], in Testis (PMID 32197949)
- sacubitril and valsartan sodium hydrate drug combination inhibits the reaction [[Cyclophosphamide results in increased protein oxidation] which results in increased abundance of 3-nitrotyrosine], in Testis (PMID 32197949)
- sacubitril and valsartan sodium hydrate drug combination inhibits the reaction [Cyclophosphamide results in decreased spermatid development], in Testis (PMID 32197949)
